Reaction: 2,4,5-Trihydroxytoluene + Oxygen <=> cis,cis-2,4-Dihydroxy-5-methyl-6-oxo-2,4-hexadienoate
KEGG reaction R09237

[Equation]
2,4,5-Trihydroxytoluene + Oxygen <=> cis,cis-2,4-Dihydroxy-5-methyl-6-oxo-2,4-hexadienoate

[Compounds]
Oxygen (C00007, O2)
2,4,5-Trihydroxytoluene (C18317, C7H8O3)
cis,cis-2,4-Dihydroxy-5-methyl-6-oxo-2,4-hexadienoate (C18318, C7H8O5)

[Substrate-product pairs]
2,4,5-Trihydroxytoluene / cis,cis-2,4-Dihydroxy-5-methyl-6-oxo-2,4-hexadienoate (RC00643)

[Pathways]
Nitrotoluene degradation (map00633)
Microbial metabolism in diverse environments (map01120)

[Enzymes]
(EC 1.13.11.-)

[Comment]
trihydroxytoluene oxygenase
